BMP15 signaling pathway
KEGG network element N01455, Homo sapiens
Type: Reference

Definition
BMP15 -> (BMPR2+BMPR1B) -> (SMAD1,SMAD5,SMAD9) == SMAD4

Steps
(1) BMP15 activates (BMPR2+BMPR1B).
(2) (BMPR2+BMPR1B) activates (SMAD1,SMAD5,SMAD9).
(3) (SMAD1,SMAD5,SMAD9) forms a complex with SMAD4.

Genes
- BMP15; bone morphogenetic protein 15 (GeneID 9210)
- BMPR2; bone morphogenetic protein receptor type 2 (GeneID 659)
- BMPR1B; bone morphogenetic protein receptor type 1B (GeneID 658)
- SMAD1; SMAD family member 1 (GeneID 4086)
- SMAD5; SMAD family member 5 (GeneID 4090)
- SMAD9; SMAD family member 9 (GeneID 4093)
- SMAD4; SMAD family member 4 (GeneID 4089)

Network maps
- TGFB signaling (nt06507)

Pathways
- TGF-beta signaling pathway (hsa04350)
- Cytokine-cytokine receptor interaction (hsa04060)

References
- de Castro FC et al. Role of Growth Differentiation Factor 9 and Bone Morphogenetic Protein 15 in Ovarian Function and Their Importance in Mammalian Female Fertility - A Review. Asian-Australas J Anim Sci 29:1065-74 (2016) doi:10.5713/ajas.15.0797
- Wakefield LM and Hill CS. Beyond TGFbeta: roles of other TGFbeta superfamily members in cancer. Nat Rev Cancer 13:328-41 (2013) doi:10.1038/nrc3500
